Mitogen-activated protein kinase kinase 1 (gene MAP2K1, UniProt A4QPA9, HMDBP09527, locus 15q22.1-q22.33); also called SubName: Mitogen-activated protein kinase kinase 1, isoform CRA_a, SubName: cDNA FLJ76051, highly similar to Homo sapiens mitogen-activated protein kinase kinase 1 (MAP2K1), mRNA

Organism: Homo sapiens
Type: enzyme
General function: Involved in protein kinase activity
Domains: Pkinase (PF00069)

Associated metabolites
Adenosine triphosphate; ADP

Gene Ontology
Function: catalytic activity; binding; protein kinase activity; protein serine/threonine kinase activity; atp binding; adenyl ribonucleotide binding; adenyl nucleotide binding; purine nucleoside binding; nucleoside binding; kinase activity; transferase activity, transferring phosphorus-containing groups; transferase activity
Process: protein amino acid phosphorylation; phosphorus metabolic process; metabolic process; cellular metabolic process; phosphate metabolic process; phosphorylation

References
PMID 15489334